VRK2 (Homo sapiens): relations recorded in HumanCyc
These relations were computed from reaction records, so a cited paper may support only one of the underlying steps.

VRK2 catalyses a step that follows the step catalysed by OGA [PMID 11788610].